# hsa-miR-6856-3p

Organism: Mus musculus
Source: miRTarBase
Content: experimentally tested microRNA to target interactions; genes are those of the organism named

Weak evidence from HITS-CLIP聽, PMID 24038734 (1):
- Vmp1 (vacuole membrane protein 1)
